# Trimethylcetylammonium pentachlorophenate (JAN)
KEGG drug D01556
Also called: Cetrimonium pentachlorophenete

## Properties
Formula: C19H42N. C6Cl5O
Exact mass: 547.1709
Mol weight: 549.8721

## Efficacy
Antiseptic, Disinfectant

## Classification
Classification of Japanese OTC drugs > Agents for integumentary system > 58 Ringworm drugs
Risk category of Japanese OTC drugs > Second-class OTC drugs > Inorganic and organic chemicals > Trimethylcetylammonium pentachlorophenate

## Comment
Quaternary ammonium compound

## Cross-references
CAS: 87-76-3
PubChem: 7848619
ChEBI: 32263
LigandBox: D01556
NIKKAJI: J507.861J
